Ligand: Pth
Organism: Mus musculus
Protein name: Parathyroid hormone

Receptors in cell-cell communication lists:
1. Pth1r (Parathyroid hormone/parathyroid hormone-related peptide receptor): listed by Baccin 2020, CellChatDB v2, CellTalkDB, ConnectomeDB2025, LIANA mouse consensus, NicheNet v1, OmniPath ligrecextra, Skelly 2018; PTH signalling; secreted signaling; KEGG: mmu04080; inferred from the human pair; stimulation; secreted ligand; curators' verdict: not expressed; PMID 12586782, 12947048, 31594997, 9108031, 35932760, 19674967, 36482086, 18981475, 29444827, 37148874
2. Pth2r (Parathyroid hormone 2 receptor): listed by Baccin 2020, CellChatDB v2, CellTalkDB, ConnectomeDB2025, LIANA mouse consensus, NicheNet v1, OmniPath ligrecextra, Skelly 2018; PTH signalling; secreted signaling; KEGG: mmu04080; inferred from the human pair; stimulation; secreted ligand; curators' verdict: not expressed; PMID 22896038, 7797535, 9482662, 11861531
3. Adrb2 (Beta-2 adrenergic receptor): listed by LIANA mouse consensus, NicheNet v1, OmniPath ligrecextra; predicted; PMID 32196115
4. Adrb3 (Beta-3 adrenergic receptor): listed by LIANA mouse consensus, NicheNet v1, OmniPath ligrecextra; predicted; PMID 32196115
5. Gpr20 (G protein-coupled receptor 20): listed by LIANA mouse consensus, NicheNet v1, OmniPath ligrecextra; predicted; PMID 32196115
6. Lrp6 (Low-density lipoprotein receptor-related protein 6): listed by CellTalkDB, ConnectomeDB2025, LIANA mouse consensus; PMID 22589223
7. Ramp2 (Receptor activity-modifying protein 2): listed by LIANA mouse consensus, NicheNet v1, OmniPath ligrecextra; predicted; PMID 32196115
8. Ramp3 (Receptor activity-modifying protein 3): listed by LIANA mouse consensus, NicheNet v1, OmniPath ligrecextra; predicted; PMID 32196115
9. Tshr (Thyrotropin receptor): listed by LIANA mouse consensus, NicheNet v1, OmniPath ligrecextra; predicted; PMID 32196115
10. Vipr1 (Vasoactive intestinal polypeptide receptor 1): listed by LIANA mouse consensus, NicheNet v1, OmniPath ligrecextra; predicted; PMID 32196115
11. Adcyap1r1 (Pituitary adenylate cyclase-activating polypeptide type I receptor): listed by LIANA mouse consensus, NicheNet v1; predicted
12. Gpr84 (G protein-coupled receptor 84): listed by LIANA mouse consensus, NicheNet v1; predicted
13. Ramp1 (Receptor activity-modifying protein 1): listed by CellTalkDB, NicheNet v1; predicted; PMID 15361343
14. A0A0R4J100: listed by OmniPath ligrecextra; PMID 32196115
15. Adora2a (Adenosine receptor A2a): listed by NicheNet v1; predicted
16. Adora2b (Adenosine receptor A2b): listed by NicheNet v1; predicted
17. Adrb1 (Beta-1 adrenergic receptor): listed by NicheNet v1; predicted
18. Avpr2 (Vasopressin V2 receptor): listed by NicheNet v1; predicted
19. Calcr (Calcitonin receptor): listed by NicheNet v1; predicted
20. Calcrl (Calcitonin gene-related peptide type 1 receptor): listed by NicheNet v1; predicted
21. Crhr1 (Corticotropin-releasing hormone receptor 1): listed by NicheNet v1; predicted
22. Crhr2 (Corticotropin-releasing hormone receptor 2): listed by NicheNet v1; predicted
23. Drd1 (Dopamine receptor D1): listed by NicheNet v1; predicted
24. Drd5 (Dopamine receptor D5): listed by NicheNet v1; predicted
25. Fshr (Follicle-stimulating hormone receptor): listed by NicheNet v1; predicted
26. Gcgr (Glucagon receptor): listed by NicheNet v1; predicted
27. Ghrhr (Growth hormone-releasing hormone receptor): listed by NicheNet v1; predicted
28. Gipr (Gastric inhibitory polypeptide receptor): listed by NicheNet v1; predicted
29. Glp1r (Glucagon-like peptide 1 receptor): listed by NicheNet v1; predicted
30. Glp2r (Glucagon-like peptide 2 receptor): listed by NicheNet v1; predicted
31. Gpbar1 (G protein-coupled bile acid receptor 1): listed by NicheNet v1; predicted
32. Gpr15 (G protein-coupled receptor 15): listed by NicheNet v1; predicted
33. Gpr150 (Probable G protein-coupled receptor 150): listed by NicheNet v1; predicted
34. Gpr176 (G protein-coupled receptor 176): listed by NicheNet v1; predicted
35. Gpr25 (C-X-C chemokine receptor GPR25): listed by NicheNet v1; predicted
36. Gpr27 (Probable G protein-coupled receptor 27): listed by NicheNet v1; predicted
37. Gpr45 (Protein carrier GPR45): listed by NicheNet v1; predicted
38. Gpr83 (G protein-coupled receptor 83): listed by NicheNet v1; predicted
39. Hrh2 (Histamine H2 receptor): listed by NicheNet v1; predicted
40. Htr4 (5-hydroxytryptamine receptor 4): listed by NicheNet v1; predicted
41. Htr6 (5-hydroxytryptamine receptor 6): listed by NicheNet v1; predicted
42. Htr7 (5-hydroxytryptamine receptor 7): listed by NicheNet v1; predicted
43. Lhcgr (Lutropin-choriogonadotropic hormone receptor): listed by NicheNet v1; predicted
44. Mc1r (Melanocyte-stimulating hormone receptor): listed by NicheNet v1; predicted
45. Mc2r (Adrenocorticotropic hormone receptor): listed by NicheNet v1; predicted
46. Mc3r (Melanocortin receptor 3): listed by NicheNet v1; predicted
47. Mc4r (Melanocortin receptor 4): listed by NicheNet v1; predicted
48. Mc5r (Melanocortin receptor 5): listed by NicheNet v1; predicted
49. Npsr1 (Neuropeptide S receptor): listed by NicheNet v1; predicted
50. Ptgdr (Prostaglandin D2 receptor): listed by NicheNet v1; predicted
51. Ptger2 (Prostaglandin E2 receptor EP2 subtype): listed by NicheNet v1; predicted
52. Ptger4 (Prostaglandin E2 receptor EP4 subtype): listed by NicheNet v1; predicted
53. Ptgir (Prostacyclin receptor): listed by NicheNet v1; predicted
54. Rxfp1 (Relaxin receptor 1): listed by NicheNet v1; predicted
55. Rxfp2 (Relaxin receptor 2): listed by NicheNet v1; predicted
56. Sctr (Secretin receptor): listed by NicheNet v1; predicted
57. Taar1 (Trace amine-associated receptor 1): listed by NicheNet v1; predicted
58. Vipr2 (Vasoactive intestinal polypeptide receptor 2): listed by NicheNet v1; predicted